Ortholog: nicotinate dehydrogenase FAD-subunit
KEGG ortholog K20445
Symbol: ndhF
EC: 1.17.1.5

Reactions catalysed
- Nicotinate + NADP+ + H2O <=> 6-Hydroxynicotinate + NADPH + H+ (R01720)

Pathways
- Nicotinate and nicotinamide metabolism (map00760)
- Metabolic pathways (map01100)
- Microbial metabolism in diverse environments (map01120)

Functional classification
- Enzymes > 1. Oxidoreductases > 1.17  Acting on CH or CH2 groups > 1.17.1  With NAD+ or NADP+ as acceptor > 1.17.1.5  nicotinate dehydrogenase

Cross-references
- COG: COG1319
- GO: 0050138

References
- Alhapel A et al. Molecular and functional analysis of nicotinate catabolism in Eubacterium barkeri. Proc Natl Acad Sci U S A 103:12341-6 (2006) doi:10.1073/pnas.0601635103
